Source: MiMeDB, the Microbial Metabolites Database

## Reactions (main precursor => main product)
N-Acetyl-D-glucosamine => N-Acetyl-D-Glucosamine 6-Phosphate; enzyme: N-Acetylglucosamine Kinase; type: aminosugar metabolism, among them Abiotrophia defectiva, Schaalia odontolytica, Agrobacterium tumefaciens, Akkermansia muciniphila, Anaerostipes caccae, Anaerotruncus colihominis, Bacillus altitudinis, Bacillus clausii, Cytobacillus firmus, Bacillus fordii, Bacillus halodurans, Bacillus infantis, Bacillus licheniformis, Bacillus megaterium, Bacillus nealsonii, Bacillus pumilus, Bacillus thermoamylovorans, Bacillus thuringiensis, Bacteroides caccae, Bacteroides cellulosilyticus, Bacteroides clarus, Phocaeicola coprocola, Phocaeicola coprophilus, Phocaeicola dorei, Bacteroides eggerthii, Bacteroides finegoldii, Bacteroides fluxus, Bacteroides fragilis, Bacteroides ovatus, Bacteroides xylanisolvens, Phocaeicola plebeius, Bacteroides sp. 1_1_14, Bacteroides sp. 1_1_30, Bacteroides thetaiotaomicron, Bacteroides sp. 2_1_22, Bacteroides sp. 2_1_33B, Parabacteroides sp. 2_1_7, Bacteroides sp. 2_2_4, Parabacteroides sp. 20_3, Bacteroides sp. 3_1_19, Bacteroides sp. 3_1_23, Bacteroides sp. 3_1_33FAA, Bacteroides sp. 3_1_40A, Bacteroides sp. 3_2_5, Bacteroides sp. 4_3_47FAA, Bacteroides sp. 9_1_42FAA, Bacteroides sp. D1, Bacteroides sp. D2, Bacteroides sp. D22, Bacteroides stercoris, thetaiotaomicron, Bacteroides uniformis, Bacteroides vulgatus, Barnesiella intestinihominis, Bifidobacterium adolescentis, Bifidobacterium bifidum, Bifidobacterium breve, Bifidobacterium dentium, Bifidobacterium longum, Bifidobacterium pseudocatenulatum, Brachyspira pilosicoli, Brevibacillus agri, Brevibacillus borstelensis, Brevibacillus brevis, Burkholderia cepacia, Cedecea davisae, Cetobacterium somerae, Citrobacter amalonaticus, Citrobacter freundii, Citrobacter koseri, Citrobacter portucalensis, Citrobacter youngae, Clostridium paraputrificum, Erysipelatoclostridium ramosum, Collinsella aerofaciens, Cronobacter sakazakii, Dorea formicigenerans, Dyadobacter fermentans, Dysgonomonas gadei, Klebsiella aerogenes, Enterobacter asburiae, Enterobacter cloacae, Enterobacter hormaechei, Enterococcus asini, Enterococcus avium, Enterococcus casseliflavus, Enterococcus cecorum, Enterococcus durans, Enterococcus faecalis, Enterococcus faecium, Enterococcus gallinarum, Enterococcus hirae, Enterococcus saccharolyticus, Eubacterium rectale, Exiguobacterium aurantiacum, Faecalibacterium prausnitzii, Geobacillus vulcani, Halococcus morrhuae, Klebsiella michiganensis, Kocuria rhizophila, Lactobacillus acidophilus, Lactobacillus amylolyticus, Lactobacillus crispatus, Lactobacillus delbrueckii, Lactobacillus ultunensis, Lactococcus garvieae, Lactococcus raffinolactis, Leuconostoc lactis, Marvinbryantia formatexigens, Microbacterium paraoxydans, Paenibacillus graminis, Pantoea agglomerans, Parabacteroides distasonis, Parabacteroides johnsonii, Parabacteroides merdae, Parabacteroides sp. D13, Pseudomonas nitroreducens, Raoultella planticola, Rhodococcus erythropolis, Roseburia intestinalis, Salmonella enterica, Schlesneria paludicola, Chania multitudinisentens, Serratia liquefaciens, Serratia marcescens, Sphingomonas paucimobilis, Stenotrophomonas maltophilia, Stenotrophomonas rhizophila, Streptococcus agalactiae, Streptococcus constellatus, Streptococcus cristatus, Streptococcus equinus, Streptococcus gordonii, Streptococcus intermedius, Streptococcus mitis, Streptococcus mutans, Streptococcus oralis, Streptococcus parasanguinis, Streptococcus parauberis, Streptococcus pyogenes, Streptococcus salivarius, Streptococcus thoraltensis; source KEGG; VMH
Acetic acid => Acetic acid; enzyme: Acetate Reversible Transport via Proton Symport; type: transport, extracellular, among them Abiotrophia defectiva, Acidaminococcus, Acidaminococcus intestini, Acinetobacter baumannii, Acinetobacter pittii, Acinetobacter haemolyticus, Acinetobacter johnsonii, Acinetobacter junii, Acinetobacter lwoffii, Acinetobacter radioresistens, Schaalia cardiffensis, Actinomyces naeslundii, Schaalia odontolytica, Actinomyces oris, Schaalia turicensis, Actinomyces urogenitalis, Aerococcus viridans, Aeromonas caviae, Aeromonas hydrophila, Aeromonas jandaei, Aeromonas media, Aeromonas veronii, Agrobacterium tumefaciens, Akkermansia muciniphila, Alcaligenes faecalis, Alistipes finegoldii, Alistipes indistinctus, Alistipes onderdonkii, Alistipes putredinis, Alistipes shahii, Alloprevotella tannerae, Acetomicrobium hydrogeniformans, Anaerobiospirillum succiniciproducens, Anaerococcus hydrogenalis, Anaerococcus prevotii, Anaerococcus vaginalis, Anaerofustis stercorihominis, Anaerostipes caccae, Anaerostipes hadrus, Anaerotruncus colihominis, Arcanobacterium haemolyticum, Atopobium minutum, Atopobium parvulum, Lancefieldella rimae, amyloliquefaciens, Bacillus amyloliquefaciens, Bacillus atrophaeus, Bacillus cereus, Cytobacillus firmus, Bacillus flexus, Bacillus fordii, Bacillus licheniformis, Bacillus megaterium, Bacillus mojavensis, Bacillus pumilus, Bacillus sonorensis, Bacillus subtilis, Bacillus thermoamylovorans, Bacillus thuringiensis, Bacillus vallismortis, Bacteroides caccae, Bacteroides cellulosilyticus, Bacteroides clarus, Phocaeicola coprocola, Phocaeicola coprophilus, Phocaeicola dorei, Bacteroides eggerthii, Bacteroides faecis, Bacteroides finegoldii, Bacteroides fluxus, Bacteroides fragilis, Bacteroides intestinalis, Phocaeicola massiliensis, Bacteroides oleiciplenus, Bacteroides ovatus, Bacteroides xylanisolvens, [Bacteroides] pectinophilus, Phocaeicola plebeius, Bacteroides pyogenes, Bacteroides salyersiae, Bacteroides sp. 1_1_14, Bacteroides sp. 1_1_30, Bacteroides thetaiotaomicron, Bacteroides sp. 2_1_22, Bacteroides sp. 2_1_33B, Parabacteroides sp. 2_1_7, Bacteroides sp. 2_2_4, Parabacteroides sp. 20_3, Bacteroides sp. 3_1_19, Bacteroides sp. 3_1_23, Bacteroides sp. 3_1_33FAA, Bacteroides sp. 3_1_40A, Bacteroides sp. 3_2_5, Bacteroides sp. 4_1_36, Bacteroides sp. 4_3_47FAA, Bacteroides sp. 9_1_42FAA, Bacteroides sp. D1, Bacteroides sp. D2, Bacteroides sp. D20, Bacteroides sp. D22, Bacteroides stercoris, thetaiotaomicron, Bacteroides timonensis, Bacteroides uniformis, Bacteroides vulgatus, Barnesiella intestinihominis, Bifidobacterium adolescentis, Bifidobacterium angulatum, Bifidobacterium animalis, Bifidobacterium bifidum, Bifidobacterium boum, Bifidobacterium breve, Bifidobacterium catenulatum, Bifidobacterium coryneforme, Bifidobacterium dentium, Bifidobacterium gallicum, Bifidobacterium longum, Bifidobacterium mongoliense, Bifidobacterium pseudocatenulatum, Bifidobacterium pseudolongum, Bifidobacterium ruminantium, Bifidobacterium scardovii, Bifidobacterium thermacidophilum, Bifidobacterium thermophilum, Bilophila wadsworthia, Candidatus Blastococcus massiliensis, Blautia hansenii, Blautia hydrogenotrophica, Blautia obeum, Blautia producta, Blautia wexlerae, Brachybacterium paraconglomeratum, Brachyspira pilosicoli, Brevibacterium casei, Brevibacterium ravenspurgense, Brevundimonas bacteroides, Brevundimonas diminuta, Brochothrix thermosphacta, Bulleidia extructa, Butyricicoccus pullicaecorum, Butyricimonas synergistica, Butyricimonas virosa, Butyrivibrio crossotus, Butyrivibrio fibrisolvens; source VMH
Adenosine monophosphate => ADP; enzyme: Adentylate Kinase (GTP); type: nucleotide interconversion, among them Abiotrophia defectiva, Achromobacter xylosoxidans, Acidaminococcus, Acidaminococcus intestini, Acinetobacter baumannii, Acinetobacter pittii, Acinetobacter haemolyticus, Acinetobacter johnsonii, Acinetobacter junii, Acinetobacter lwoffii, Acinetobacter radioresistens, Actinobacillus pleuropneumoniae, Schaalia cardiffensis, Schaalia odontolytica, Schaalia turicensis, Actinomyces urogenitalis, Aerococcus viridans, Aeromonas caviae, Aeromonas hydrophila, Aeromonas veronii, Afipia birgiae, Aggregatibacter aphrophilus, Agrobacterium tumefaciens, Akkermansia muciniphila, Alcaligenes faecalis, Alistipes finegoldii, Alistipes indistinctus, Alistipes onderdonkii, Alistipes putredinis, Alistipes shahii, Acetomicrobium hydrogeniformans, Anaerococcus hydrogenalis, Anaerococcus prevotii, Anaerococcus vaginalis, Anaerofustis stercorihominis, Anaerostipes caccae, Anaerostipes hadrus, Anaerotruncus colihominis, Arcanobacterium haemolyticum, Arcobacter butzleri, Atopobium minutum, Atopobium parvulum, Lancefieldella rimae, amyloliquefaciens, Bacillus atrophaeus, Bacillus cereus, Bacillus clausii, Bacillus endophyticus, Bacillus fordii, Bacillus halodurans, Bacillus licheniformis, Bacillus megaterium, Bacillus mojavensis, Bacillus pumilus, Bacillus sonorensis, Bacillus subtilis, Bacillus thuringiensis, Bacteroides caccae, Bacteroides cellulosilyticus, Bacteroides clarus, Phocaeicola coprocola, Phocaeicola coprophilus, Phocaeicola dorei, Bacteroides eggerthii, Bacteroides faecis, Bacteroides finegoldii, Bacteroides fluxus, Bacteroides fragilis, Bacteroides intestinalis, Phocaeicola massiliensis, Bacteroides oleiciplenus, Bacteroides ovatus, Bacteroides xylanisolvens, [Bacteroides] pectinophilus, Phocaeicola plebeius, Bacteroides salyersiae, Bacteroides sp. 1_1_14, Bacteroides sp. 1_1_30, Bacteroides thetaiotaomicron, Bacteroides sp. 2_1_22, Bacteroides sp. 2_1_33B, Parabacteroides sp. 2_1_7, Bacteroides sp. 2_2_4, Parabacteroides sp. 20_3, Bacteroides sp. 3_1_19, Bacteroides sp. 3_1_23, Bacteroides sp. 3_1_33FAA, Bacteroides sp. 3_1_40A, Bacteroides sp. 3_2_5, Bacteroides sp. 4_1_36, Bacteroides sp. 4_3_47FAA, Bacteroides sp. 9_1_42FAA, Bacteroides sp. D1, Bacteroides sp. D2, Bacteroides sp. D20, Bacteroides sp. D22, Bacteroides stercoris, thetaiotaomicron, Bacteroides uniformis, Campylobacter ureolyticus, Bacteroides vulgatus, Barnesiella intestinihominis, Bartonella quintana, Bifidobacterium adolescentis, Bifidobacterium angulatum, Bifidobacterium animalis, Bifidobacterium bifidum, Bifidobacterium breve, Bifidobacterium catenulatum, Bifidobacterium dentium, Bifidobacterium gallicum, Bifidobacterium longum, Bifidobacterium pseudocatenulatum, Bifidobacterium thermophilum, Bilophila wadsworthia, Blautia hansenii, Blautia hydrogenotrophica, Brachybacterium paraconglomeratum, Brachyspira pilosicoli, Bradyrhizobium elkanii, Bradyrhizobium japonicum, Brevibacillus agri, Brevibacillus borstelensis, Brevibacillus brevis, Brevibacterium casei, Brevibacterium linens, Brevibacterium ravenspurgense, Brevundimonas diminuta, Bulleidia extructa, Burkholderia cepacia, Burkholderiales bacterium 1_1_47, Butyricicoccus pullicaecorum, Butyricimonas synergistica, Butyrivibrio crossotus, Butyrivibrio fibrisolvens, Campylobacter coli, Campylobacter concisus, Campylobacter curvus, Campylobacter fetus, Campylobacter gracilis, Campylobacter hominis, Campylobacter jejuni, Campylobacter lari, Campylobacter rectus, Campylobacter showae; source VMH
Adenosine triphosphate => Cyclic AMP; enzyme: Adenylate Cyclase; type: nucleotide interconversion, among them Abiotrophia defectiva, Achromobacter xylosoxidans, Acidaminococcus intestini, Acinetobacter baumannii, Acinetobacter pittii, Acinetobacter haemolyticus, Acinetobacter johnsonii, Acinetobacter junii, Acinetobacter lwoffii, Acinetobacter radioresistens, Actinobacillus pleuropneumoniae, Schaalia cardiffensis, Actinomyces naeslundii, Schaalia odontolytica, Actinomyces oris, Schaalia turicensis, Actinomyces urogenitalis, Aerococcus viridans, Aeromonas caviae, Aeromonas hydrophila, Aeromonas jandaei, Aeromonas media, Aeromonas veronii, Afipia birgiae, Aggregatibacter aphrophilus, Agrobacterium tumefaciens, Akkermansia muciniphila, Alcaligenes faecalis, Alloprevotella tannerae, Anaerobiospirillum succiniciproducens, Anaerococcus hydrogenalis, Anaerococcus prevotii, Anaerococcus vaginalis, Anaerostipes caccae, Aneurinibacillus aneurinilyticus, Arcanobacterium haemolyticum, Arcobacter butzleri, Arthrobacter castelli, Bacillus altitudinis, Bacillus amyloliquefaciens, Bacillus atrophaeus, Bacillus cereus, Bacillus clausii, Bacillus endophyticus, Cytobacillus firmus, Bacillus flexus, Bacillus fordii, Bacillus halodurans, Bacillus infantis, Bacillus licheniformis, Bacillus megaterium, Bacillus mojavensis, Bacillus nealsonii, Bacillus pumilus, Bacillus subtilis, Bacillus thermoamylovorans, Bacillus thuringiensis, Bacillus timonensis, Bacillus vallismortis, Bacteroides clarus, Bacteroides faecis, Bacteroides fluxus, Bacteroides oleiciplenus, Bacteroides ovatus, Parabacteroides sp. 2_1_7, Bacteroides sp. 3_1_19, Bacteroides sp. 3_1_23, Bacteroides sp. D2, Bacteroides timonensis, Bifidobacterium adolescentis, Bifidobacterium animalis, Bifidobacterium bifidum, Bifidobacterium breve, Bifidobacterium catenulatum, Bifidobacterium dentium, Bifidobacterium longum, Bifidobacterium pseudocatenulatum, Bifidobacterium pseudolongum, Bifidobacterium ruminantium, Bifidobacterium scardovii, Candidatus Blastococcus massiliensis, Bordetella hinzii, Brachybacterium paraconglomeratum, Brachyspira pilosicoli, Bradyrhizobium elkanii, Bradyrhizobium japonicum, Brevibacillus agri, Brevibacillus brevis, Brevibacterium casei, Brevibacterium linens, Brevibacterium ravenspurgense, Brochothrix thermosphacta, Burkholderia cepacia, Butyricicoccus pullicaecorum, Campylobacter fetus, Campylobacter gracilis, Campylobacter hominis, Candidatus Nitrososphaera gargensis, Cedecea davisae, Cellulosimicrobium cellulans, Citrobacter amalonaticus, Citrobacter freundii, Citrobacter koseri, Citrobacter portucalensis, Citrobacter youngae, acetobutylicum, Enterocloster asparagiformis, beijerinckii, Enterocloster bolteae, Clostridium botulinum, Clostridium butyricum, Clostridium cadaveris, Clostridium celatum, Ruminiclostridium cellobioparum, Lacrimispora indolis, Clostridium innocuum, Clostridium methoxybenzovorans, Tyzzerella nexilis, Clostridium paraputrificum, Erysipelatoclostridium ramosum, Clostridium saccharogumia, Clostridium sartagoforme, Clostridium sp. 7_2_43FAA, Clostridium sp. SY8519, Clostridium spiroforme, Clostridium sporogenes, Clostridium symbiosum, Clostridium tyrobutyricum, testosteroni, Coprobacillus cateniformis, Coprobacillus sp. D7, Coprococcus catus, Coprococcus comes, Corynebacterium ammoniagenes, Corynebacterium amycolatum, Corynebacterium aurimucosum, Corynebacterium durum, Corynebacterium glucuronolyticum, Corynebacterium kroppenstedtii5, Corynebacterium propinquum; source KEGG; VMH
Dihydroxyacetone phosphate => Dihydroxyacetone; enzyme: Alkaline Phosphatase; type: glycerophospholipid metabolism, among them Abiotrophia defectiva, Achromobacter xylosoxidans, Acidaminococcus, Acidaminococcus intestini, Acinetobacter baumannii, Acinetobacter pittii, Acinetobacter haemolyticus, Acinetobacter johnsonii, Acinetobacter junii, Acinetobacter lwoffii, Actinobacillus pleuropneumoniae, Actinomyces urogenitalis, Aerococcus viridans, Aeromonas caviae, Aeromonas hydrophila, Aeromonas jandaei, Aeromonas media, Aeromonas veronii, Afipia birgiae, Agrobacterium tumefaciens, Akkermansia muciniphila, Alistipes finegoldii, Alistipes indistinctus, Alistipes onderdonkii, Alistipes putredinis, Alistipes shahii, Alloprevotella tannerae, Acetomicrobium hydrogeniformans, Anaerobiospirillum succiniciproducens, Anaerofustis stercorihominis, Aneurinibacillus aneurinilyticus, Bacillus altitudinis, amyloliquefaciens, Bacillus amyloliquefaciens, Bacillus atrophaeus, Bacillus cereus, Bacillus clausii, Bacillus endophyticus, Cytobacillus firmus, Bacillus flexus, Bacillus fordii, Bacillus halodurans, Bacillus infantis, Bacillus licheniformis, Bacillus megaterium, Bacillus mojavensis, Bacillus nealsonii, Bacillus pumilus, Bacillus sonorensis, Bacillus subtilis, Bacillus thermoamylovorans, Bacillus thuringiensis, Bacillus timonensis, Bacillus vallismortis, Bacteroides caccae, Bacteroides cellulosilyticus, Bacteroides clarus, Phocaeicola coprocola, Phocaeicola coprophilus, Phocaeicola dorei, Bacteroides eggerthii, Bacteroides faecis, Bacteroides finegoldii, Bacteroides fluxus, Bacteroides fragilis, Bacteroides intestinalis, Phocaeicola massiliensis, Bacteroides oleiciplenus, Bacteroides ovatus, Bacteroides xylanisolvens, Phocaeicola plebeius, Bacteroides pyogenes, Bacteroides salyersiae, Bacteroides sp. 1_1_14, Bacteroides sp. 1_1_30, Bacteroides thetaiotaomicron, Bacteroides sp. 2_1_22, Bacteroides sp. 2_1_33B, Parabacteroides sp. 2_1_7, Bacteroides sp. 2_2_4, Parabacteroides sp. 20_3, Bacteroides sp. 3_1_19, Bacteroides sp. 3_1_23, Bacteroides sp. 3_1_33FAA, Bacteroides sp. 3_1_40A, Bacteroides sp. 3_2_5, Bacteroides sp. 4_1_36, Bacteroides sp. 4_3_47FAA, Bacteroides sp. 9_1_42FAA, Bacteroides sp. D1, Bacteroides sp. D2, Bacteroides sp. D20, Bacteroides sp. D22, Bacteroides stercoris, thetaiotaomicron, Bacteroides timonensis, Bacteroides uniformis, Campylobacter ureolyticus, Bacteroides vulgatus, Barnesiella intestinihominis, Bifidobacterium adolescentis, Bifidobacterium angulatum, Bifidobacterium bifidum, Bifidobacterium boum, Bifidobacterium catenulatum, Bifidobacterium dentium, Bifidobacterium longum, Bifidobacterium pseudocatenulatum, Bifidobacterium scardovii, Bifidobacterium thermacidophilum, Bifidobacterium thermophilum, Bilophila wadsworthia, Blautia producta, Bordetella hinzii, Brachyspira pilosicoli, Bradyrhizobium elkanii, Bradyrhizobium japonicum, Brevibacillus agri, Brevibacillus brevis, Brevibacterium casei, Brevibacterium linens, Brevibacterium ravenspurgense, Brevundimonas bacteroides, Brevundimonas diminuta, Burkholderia cepacia, Butyricimonas synergistica, Butyricimonas virosa, Campylobacter hominis, Campylobacter rectus, Candidatus Nitrososphaera gargensis, Capnocytophaga granulosa, Capnocytophaga sputigena, Cedecea davisae, Clostridium lentocellum, Cellulosimicrobium cellulans, Cetobacterium somerae, Citrobacter amalonaticus, Citrobacter freundii, Citrobacter koseri, Citrobacter portucalensis, Citrobacter youngae, Clostridium butyricum, Ruminiclostridium cellobioparum, Hungatella hathewayi, Peptacetobacter hiranonis, Lacrimispora indolis, Clostridium methoxybenzovorans, Tyzzerella nexilis, Clostridium paraputrificum, Erysipelatoclostridium ramosum, Clostridium saccharogumia, Clostridium sporosphaeroides, Clostridium sticklandii, Clostridium symbiosum, Clostridium tyrobutyricum, Collinsella intestinalis; source VMH
L-Aspartic acid => Adenosine monophosphate; enzyme: Asparagine Synthase (Glutamine-Hydrolysing); type: alanine and aspartate metabolism; source VMH

Subsystem: 785739